MNXR112061: reaction in the MetaNetX namespace

Reaction: [Thyroglobulin]-L-tyrosine = L-Tyrosyl-tRNA(Tyr)
Not balanced or not checked.

The same reaction in each source database:
- KEGG R08519: L-Tyrosyl-tRNA(Tyr) <=> [Thyroglobulin]-L-tyrosine
